Organism: Burkholderia sp. 383
Source: RegPrecise 3
Regulator type: Transcription factor
Regulation mode: activator
Size: 1 genes in 1 operons
Method: comparative genomics reconstruction; positions are relative to the first gene's start codon

Regulated operons:
- cadA. Site: ACCTTGTAGTGGCTTCAGGGT at -57 (score 6.1). Genes: cadA (Bcep18194_A3304): Lead, cadmium, zinc and mercury transporting ATPase (EC 3.6.3.3).

Regulon: CadR-PbrR regulon
Biological process: Lead resistance; Cadmium resistance
Effector: Lead ion, (Pb2+); Cadmium, ion (Cd2+)
Regulator family: MerR
Regulator locus tag: Bcep18194_A3303
Regulog: CadR-PbrR - Burkholderia
